Organism: Homo sapiens

Regulation collected from pathway and interaction resources:
- ATM (Serine-protein kinase ATM) acts on [this gene product] [SPIKE; PMID 17525332]
- AR (Androgen receptor) regulates transcription of [this gene product] [HTRIdb; PMID 20610535]
- FOXP3 (Forkhead box protein P3) regulates transcription of [this gene product] [HTRIdb; PMID 20554955]
- Binding partners, no direction known: ATXN1 [HPRD, SPIKE; PMID 16713569, 17145710]; RNPS1 [HINT, IntAct, Lit-BM-17, SPIKE; PMID 14729963, 17353931, 26496610, 33961781, 17145710]

Intercellular roles and location: intracellular

Target: GPATCH8
Identifier: Q9UKJ3
Protein name: G patch domain-containing protein 8